Cefuroxime
KEGG drug group DG00558

## Class
Antibacterial
DG01710  beta-Lactam antibiotic
DG01714  Cephalosporin skeleton group
DG01488  Cephem
DG01775  Second-generation cephalosporin
DG01804  Oxyimino beta-lactam

## Members
D00262  Cefuroxime (USAN/INN)
D00914  Cefuroxime axetil (JP18/USP/INN)  <JP/US>
D00915  Cefuroxime sodium (JAN/USP)  <US>
D03431  Cefuroxime pivoxetil (USAN)

## Comment
ATC code: J01DC02 S01AA27
